KCNJ16
Organism: Homo sapiens
Identifier: Q9NPI9
Protein name: Inward rectifier potassium channel 16

Regulation collected from pathway and interaction resources:
1. AR (Androgen receptor) regulates transcription of KCNJ16 [HTRIdb; PMID 20610535]
2. E2F4 (Transcription factor E2F4) regulates transcription of KCNJ16 [HTRIdb; PMID 17531812]
3. Transcription factors without a cited paper, each regulates transcription of KCNJ16: E2F1 [PAZAR, RegNetwork, TRED, DoRothEA confidence A]

Intercellular roles and location: ion channel, peripheral, plasma membrane, receptor, transmembrane, transporter